SHC2 (Homo sapiens): relations recorded in Comparative Toxicogenomics Database

SHC2 is affected by 17beta-estradiol [PMID 31614463]; Arsenic [PMID 25304211]; N(alpha)-methyl-L-tryptophan [PMID 31054353]; acrylamide [PMID 28959563, 32763439]; aflatoxin B1 [PMID 27153756]; aristolochic acid A [PMID 33212167]; benzo[a]pyrene [PMID 27901495, 32234424]; bisphenol A [PMID 31601247]; calcitriol [PMID 21592394]; cisplatin [PMID 27392435]; cyclosporin A [PMID 25562108]; fulvestrant [PMID 31601247]; lead(0) [PMID 19921347]; paracetamol [PMID 29067470]; silicon dioxide [PMID 25895662]; sodium arsenite [PMID 28589171]; testosterone [PMID 21592394]; valproic acid [PMID 26272509, 29154799].